Automatic matches of the figure's words to Homo sapiens gene names (unchecked): IL1B, IFNG, ARG1
Automatic matches of the figure's words to Mus musculus gene names (unchecked): Il1b, Ack, Ifng, Arg1

Caption: During the time course of tissue repair, macrophages are generally classified as pro-inflammatory or anti-inflammatory. During the acute inflammation, pro-inflammatory macrophages amplify inflammation and these macrophages rely on glycolysis for their energy requirements. The glycolytic intermediates are diverted through the pentose phosphate pathway (PPP) and produce NADPH. NADPH generated via the PPP is used by NAPDH-oxidase (NOX) to produce ROS and also acts as a co-substrate for the production of nitric oxide (NO) by inducible nitric oxide synthase (iNOS). This NO mediated ROS production can act negatively on mitochondrial oxidative phosphorylation (OXPHOS). Pro-inflammatory cytokine production is amplified via several components of altered metabolism. The tri-carboxylic acid (TCA) cycle exhibits two breaks in pro-inflammatory macrophages which leads to production of excess succinate and citrate. The cytosolic citrate is converted into acetyl-CoA by ATP-citrate lyase (ACL) which amplifies the production of pro-inflammatory cytokines. This acetyl-CoA will also increase fatty acid oxidation (FAO) and cholesterol synthesis which are crucial for production of IL1-β. This assists during the phagocytosis of microbes which is an important property of pro-inflammatory macrophages. Similarly, excess succinate is able to further amplify pro-inflammatory genes through the succinylation of metabolic enzymes. Succinate also helps to stabilize hypoxia inducible transcription factor-1 (HIF-1α) which further produces the pro-inflammatory genes. Importantly, regulating the balance of TCA intermediates such as citrate and succinate is key to resolving inflammation through the polarization of macrophages to an anti-inflammatory phenotype. The major energy source for anti-inflammatory macrophages is mitochondrial OXPHOS, as the glycolysis feeds directly to TCA cycle (PPP is blocked). This is further boosted by increased production of acetyl co-A via fatty acid oxidation (FAO). Due to glutaminolysis, glutamine increases the α-ketoglutarate (αKG)/succinate ratio which eventually increases OXPHOS. The peroxisome proliferator-activated receptor γ (PPARγ) also triggers glutaminolysis to enhance mitochondrial respiration in anti-inflammatory macrophages. Arginine metabolism also plays an important role in the production of L-proline and polyamines that are crucial for collagen production and ECM remodelling. The degree to which macrophages observed at different stages of tissue repair occur from phenotype switching (i.e., from pro-inflammatory to an anti-inflammatory state) or represent new macrophages migrating into healing tissue remains unresolved.
Paper: Metabolic regulation of innate immune cell phenotypes during wound repair and regeneration. Ajoy Aloysius, et al. Curr Opin Immunol. ;68:72-82. PMC8650799, F3
Pathway figure: Metabolic alterations reinforce pro- and anti-inflammatory macrophage phenotypes
